Possible Homo sapiens genes, matched automatically to the figure's text: CENPW, CENPH, CENPA, CENPK, CENPM, CENPL, ESR1, WHRN, OVOS2P, HPS5, BUB1, LILRB5, SLC1A4, TENM1, FCN2, NDP, MPC1, GGT5, MASP2, FCN3, MBL2

Caption: Top network (cell cycle; cellular assembly and organization; DNA replication, recombination and repair) identified by ingenuity pathway analysis Network analysis. Legend illustrates class of the gene. Red indicates upregulation and green downregulation, with shade depicting magnitude of change. Solid and dashed lines depict direct and indirect, respectively, relationship between genes. Figure was generated using ingenuity pathway analysis. TENM1: Teneurin transmembrane protein 1; GGT5: Gamma-glutamyltransferase5; SLC1A4: Solute carrier family 1 member 4; OVOS2: Alpha-2-macroglobulin like 1 pseudogene; XK: X-linked Kx blood group; WHRN: Whirlin; MPC1: Mitochondrial pyruvate carrier 1; LILRB5: Leukocyte immunoglobulin like receptor B5; CNDP1: Carnosine dipeptidase 1; CENPM: Centromere protein M; CENPL: Centromere protein L; ESR1: Estrogen receptor 1; C4BP: C4b-binding protein; TUFT1: Tuftelin 1; DSN1: MIND kinetochore complex component; KNL1: Kinetochore scaffold 1; BUB1: Mitotic checkpoint serine/threonine-protein kinase BUB1; HPS5: Hermansky-Pudlak syndrome 5 protien; FCN3: Ficolin 3; MASP1: MBL associated serine protease 1; MBL2: Mannose binding lectin 2; HIST1H2BF: Histone H2B type 1; OIP5: Opa interacting protein 5; NDC80: Kinetochore protein NDC80; BUB1B: BUB1 mitotic checkpoint serine/threonine kinase B; MND1: Meiotic nuclear divisions 1; CENPW: Centromere protein W; CENPH: Centromere protein H; CENPK: Centromere protein K; CENPA: Centromere protein A. Citation: Figures produced from IPA are available under an open-access CC-BY 4.0 license for purposes of publication. The authors have obtained the permission for figure using from the QIAGEN Digital Insights (Supplementary material).
Paper: Dissecting novel mechanisms of hepatitis B virus related hepatocellular carcinoma using meta-analysis of public data. Jihad Aljabban, et al. World J Gastrointest Oncol. 2022 Sep 15;14(9):1856-1873. PMC9516659, F2
Pathway figure: Dissecting novel mechanisms of hepatitis B virus related hepatocellular carcinoma using meta-analysis of public data
